A KEGG ortholog group

Pathways:
Antifolate resistance (map01523)
MAPK signaling pathway (map04010)
Ras signaling pathway (map04014)
cAMP signaling pathway (map04024)
Chemokine signaling pathway (map04062)
NF-kappa B signaling pathway (map04064)
HIF-1 signaling pathway (map04066)
Sphingolipid signaling pathway (map04071)
Mitophagy - animal (map04137)
PI3K-Akt signaling pathway (map04151)
Apoptosis (map04210)
Longevity regulating pathway (map04211)
Cellular senescence (map04218)
Osteoclast differentiation (map04380)
Cadherin signaling (map04519)
Neutrophil extracellular trap formation (map04613)
Toll-like receptor signaling pathway (map04620)
NOD-like receptor signaling pathway (map04621)
RIG-I-like receptor signaling pathway (map04622)
Cytosolic DNA-sensing pathway (map04623)
C-type lectin receptor signaling pathway (map04625)
IL-17 signaling pathway (map04657)
Th1 and Th2 cell differentiation (map04658)
Th17 cell differentiation (map04659)
T cell receptor signaling pathway (map04660)
B cell receptor signaling pathway (map04662)
TNF signaling pathway (map04668)
Neurotrophin signaling pathway (map04722)
Prolactin signaling pathway (map04917)
Adipocytokine signaling pathway (map04920)
Relaxin signaling pathway (map04926)
Insulin resistance (map04931)
Non-alcoholic fatty liver disease (map04932)
AGE-RAGE signaling pathway in diabetic complications (map04933)
Alcoholic liver disease (map04936)
Alzheimer disease (map05010)
Pathways of neurodegeneration - multiple diseases (map05022)
Cocaine addiction (map05030)
Epithelial cell signaling in Helicobacter pylori infection (map05120)
Pathogenic Escherichia coli infection (map05130)
Shigellosis (map05131)
Salmonella infection (map05132)
Pertussis (map05133)
Legionellosis (map05134)
Yersinia infection (map05135)
Leishmaniasis (map05140)
Chagas disease (map05142)
Toxoplasmosis (map05145)
Amoebiasis (map05146)
Tuberculosis (map05152)
Hepatitis C (map05160)
Hepatitis B (map05161)
Measles (map05162)
Human cytomegalovirus infection (map05163)
Influenza A (map05164)
Human papillomavirus infection (map05165)
Human T-cell leukemia virus 1 infection (map05166)
Kaposi sarcoma-associated herpesvirus infection (map05167)
Herpes simplex virus 1 infection (map05168)
Epstein-Barr virus infection (map05169)
Human immunodeficiency virus 1 infection (map05170)
Coronavirus disease - COVID-19 (map05171)
Pathways in cancer (map05200)
Transcriptional misregulation in cancer (map05202)
Viral carcinogenesis (map05203)
Chemical carcinogenesis - receptor activation (map05207)
Chemical carcinogenesis - reactive oxygen species (map05208)
Pancreatic cancer (map05212)
Prostate cancer (map05215)
Chronic myeloid leukemia (map05220)
Acute myeloid leukemia (map05221)
Small cell lung cancer (map05222)
PD-L1 expression and PD-1 checkpoint pathway in cancer (map05235)
Inflammatory bowel disease (map05321)
Diabetic cardiomyopathy (map05415)
Lipid and atherosclerosis (map05417)
Fluid shear stress and atherosclerosis (map05418)

Diseases:
Familial Behcet-like autoinflammatory syndrome (H02592)
Chronic mucocutaneous ulceration (H02593)

Functional classification:
KEGG Orthology (KO) > Brite Hierarchies > Protein families: genetic information processing > Transcription factors
Transcription factors > Eukaryotic type > beta-Scaffold factors with minor groove contacts > RHR (Rel homology region) Rel/Ankyrin

Name of this ortholog: transcription factor p65
KEGG ortholog K04735
Symbol: RELA

Genes in model organisms:
Homo sapiens (human): RELA
Mus musculus (house mouse): Rela
Rattus norvegicus (rat): Rela
Danio rerio (zebrafish): rela

References:
Ruben SM et al. Isolation of a rel-related human cDNA that potentially encodes the 65-kD subunit of NF-kappa B. Science 251:1490-3 (1991) PMID:2006423
